Reaction: Acetyl-CoA + Nebramine <-> Coenzyme A + N3'-Acetylnebramine (SABIO-RK)

Escherichia coli: gentamicin 3'-N-acetyltransferase (EC 2.3.1.60). Source: Substrate specificity and structure-activity relationships of gentamicin acetyltransferase I. The dependence of antibiotic resistance (PMID 681328).
  - Acetyl-CoA + Nebramine => N3'-Acetylnebramine + Coenzyme A; rate law Michaelis-Menten; pH 7.8, 25 °C; Vmax 1.383e-05 ± 3.333e-07 katal g^-1, kcat/Km(Nebramine) 3.6e+05 ± 2e+04 M^-1 s^-1, concentration(Acetyl-CoA) 6e-05 M, Km(Nebramine) 2.1e-06 ± 2e-07 M